Serine hydroxymethyltransferase, cytosolic (Serine hydroxymethyltransferase, Shmt1, UniProt Q6TXG7)

Organism: not recorded
EC: 2.1.2.1
Copies in the complex: 4

Function:
Interconversion of serine and glycine.

Reactions catalysed:
3-Hydroxy-N6,N6,N6-trimethyl-L-lysine => Glycine + 4-Trimethylammoniobutanal
L-Serine + Tetrahydrofolic acid <=> Glycine + 5,10-Methylene-THF + Water
Tetrahydrofolic acid + L-Serine => 5,10-Methylene-THF + Glycine + Water